MNXR188281: Itaconate CoA ligase ADP forming mitochondrial

Reaction: itaconyl-CoA (MNXM1104182) + ADP (MNXM40333) + phosphate (MNXM9) = itaconate (MNXM1747) + ATP (MNXM3) + CoA (MNXM727276)
Mass and charge balanced.
Compounds:
- itaconyl-CoA (MNXM1104182; chebi:57381), C26H35N7O19P3S, charge -5, SMILES C=C(CC(=O)SCCNC(=O)CCNC(=O)[C@H](O)C(C)(C)COP(=O)([O-])OP(=O)([O-])OC[C@H]1O[C@@H](N2C=NC3=C2N=CN=C3N)[C@H](O)[C@@H]1OP(=O)([O-])[O-])C(=O)[O-]
- ADP (MNXM40333; chebi:456216), C10H12N5O10P2, charge -3, SMILES NC1=NC=NC2=C1N=CN2[C@@H]1O[C@H](COP(=O)([O-])OP(=O)([O-])[O-])[C@@H](O)[C@H]1O
- phosphate (MNXM9; chebi:43474), HO4P, charge -2, SMILES [H]OP(=O)([O-])[O-]
- itaconate (MNXM1747; chebi:17240), C5H4O4, charge -2, SMILES C=C(CC(=O)[O-])C(=O)[O-]
- ATP (MNXM3; chebi:30616), C10H12N5O13P3, charge -4, SMILES NC1=NC=NC2=C1N=CN2[C@@H]1O[C@H](COP(=O)([O-])OP(=O)([O-])OP(=O)([O-])[O-])[C@@H](O)[C@H]1O
- CoA (MNXM727276; chebi:57287), C21H32N7O16P3S, charge -4, SMILES CC(C)(COP(=O)([O-])OP(=O)([O-])OC[C@H]1O[C@@H](N2C=NC3=C2N=CN=C3N)[C@H](O)[C@@H]1OP(=O)([O-])[O-])[C@@H](O)C(=O)NCCC(=O)NCCS
EC numbers: 6.2.1.5 (succinate--CoA ligase (ADP-forming))

The same reaction in each source database:
- BiGG ITCOALm (Itaconate CoA ligase ADP forming mitochondrial): ADP C10H12N5O10P2 + Itaconyl CoA C26H35N7O19P3S + Phosphate = ATP C10H12N5O13P3 + Coenzyme A + Itaconate C5H4O4
- KEGG R02404 (itaconate:CoA ligase (ADP-forming)): ATP + Itaconate + CoA <=> ADP + Orthophosphate + Itaconyl-CoA
- ModelSEED rxn01731 (Itaconate:CoA ligase (ADP-forming); Itaconate--CoA ligase (ADP-forming); R02404; Succinyl-CoA ligase [ADP-forming] subunit alpha): ATP + CoA + Itaconate = ADP + Phosphate + Itaconyl-CoA
- ModelSEED rxn30152 (Succinyl-CoA ligase [ADP-forming] subunit alpha, mitochondrial; Itaconate--CoA ligase (ADP-forming); Itaconate:CoA ligase (ADP-forming); LSC1; Succinyl-CoA ligase [ADP-forming] subunit alpha): ATP + CoA + Itaconate = ADP + Phosphate + Itaconyl-CoA
- VMH ITCOALm: Coenzyme A + ATP + itaconate(2-) => ADP + hydrogenphosphate + itaconyl-CoA(5-)
